# methyltransferase
KEGG ortholog K18564
Symbol: thnP
EC: 2.1.1.-

## Functional classification
  KEGG Orthology (KO) > Not Included in Pathway or Brite > Unclassified: metabolism > Enzymes with EC numbers

## Cross-references
  COG: COG1032

## References
  Rodriguez M et al. Mutational analysis of the thienamycin biosynthetic gene cluster from Streptomyces cattleya. Antimicrob Agents Chemother 55:1638-49 (2011) doi:10.1128/AAC.01366-10
